γ-linolenate biosynthesis II (animals) (MetaCyc pathway)

3 reactions in ModelSEED biochemistry, ordered through shared intermediates.

1. ATP + CoA + Linoleate <=> PPi + AMP + Linoleoyl-CoA
  RXN-9673.c, rxn25762; EC 6.2.1.3; dG'0 -3.2 +/- 1.6 kcal/mol (dGPredictor)
2. O2 + Linoleoyl-CoA + Donor-H2 <=> 2 H2O + gamma-Linolenoyl-CoA + Acceptor
  delta6-fatty acyl-CoA desaturase, rxn17121; EC 1.14.19.3
3. O2 + 2 H+ + Linoleoyl-CoA + 2 FERROCYTOCHROME-B5 <=> 2 H2O + gamma-Linolenoyl-CoA + 2 FERRICYTOCHROME-B5
  unnamed reaction, rxn43659

Classes: γ-Linolenate Biosynthesis; Arachidonate Biosynthesis; Polyunsaturated Fatty Acid Biosynthesis; Unsaturated Fatty Acid Biosynthesis; Fatty Acid Biosynthesis; Fatty Acid and Lipid Biosynthesis

Contained in: arachidonate biosynthesis III (6-desaturase, mammals)